# hsa-miR-6721-5p

Organism: Mus musculus
Source: miRTarBase
Content: experimentally tested microRNA to target interactions; genes are those of the organism named

Weak evidence from HITS-CLIP聽, PMID 24038734 (2):
- Dnajc6 (DnaJ heat shock protein family (Hsp40) member C6)
- Hmox1 (heme oxygenase 1)
